# Cornified envelope formation - Homo sapiens (human)
KEGG pathway hsa04382
Organism: Homo sapiens (human) (Eukaryotes > Animals > Mammals > Primates)
Class: Organismal Systems > Development and regeneration

Interactions and regulation
  Key: -> activation, -| inhibition, => induced expression, =| repressed expression, --- binding, -+- dissociation, ..> indirect effect, -/- lost interaction, ... state change.
  Ultra-long-chain omega-hydroxy fatty acid --- the complex of KRT71 group (KRT71, KRT74, KRT72, KRT80, KRT78, KRT6C, KRT73, KRT79, KRT77, KRT1, KRT2, KRT3, KRT4, KRT5, KRT6A, KRT6B, KRT7, KRT8, KRT81, KRT82, KRT83, KRT84, KRT85, KRT86, KRT76, KRT75) + DSG4 group (DSG4, DSG1, DSG2, DSG3)

Genes
  CLDN24 (100132463): claudin 24 [K06087]
  CLDN34 (100288814): claudin 34 [K06087]
  OCLN (100506658): occludin [K06088]
  100653049: keratin, type I cuticular Ha4 [K07604]
  CDSN (1041): corneodesmosin [K23457]
  SPTLC1 (10558): serine palmitoyltransferase long chain base subunit 1 [K00654; EC 2.3.1.50]
  CLDN16 (10686): claudin 16 [K06087]
  SLC27A4 (10999): solute carrier family 27 member 4 [K08745; EC 6.2.1.-]
  SPRR5 (110806278): small proline rich protein 5 [K28331]
  PKP3 (11187): plakophilin 3 [K28841]
  PADI2 (11240): peptidyl arginine deiminase 2 [K01481; EC 3.5.3.15]
  KRT71 (112802): keratin 71 [K07605]
  SDR9C7 (121214): short chain dehydrogenase/reductase family 9C member 7 [K24425; EC 1.1.1.-]
  KRT74 (121391): keratin 74 [K07605]
  LCE7A (122526777): late cornified envelope 7A [K28332]
  KRT40 (125115): keratin 40 [K07604]
  CYP4F22 (126410): cytochrome P450 family 4 subfamily F member 22 [K17731; EC 1.14.14.177]
  TCHHL1 (126637): trichohyalin like 1 [K23769]
  COL4A1 (1282): collagen type IV alpha 1 chain [K06237]
  COL4A2 (1284): collagen type IV alpha 2 chain [K06237]
  COL4A3 (1285): collagen type IV alpha 3 chain [K06237]
  COL4A4 (1286): collagen type IV alpha 4 chain [K06237]
  COL4A5 (1287): collagen type IV alpha 5 chain [K06237]
  COL4A6 (1288): collagen type IV alpha 6 chain [K06237]
  COL7A1 (1294): collagen type VII alpha 1 chain [K16628]
  COL17A1 (1308): collagen type XVII alpha 1 chain [K07603]
  CLDN4 (1364): claudin 4 [K06087]
  CLDN3 (1365): claudin 3 [K06087]
  CLDN7 (1366): claudin 7 [K06087]
  CLDN23 (137075): claudin 23 [K06087]
  S100A16 (140576): S100 calcium binding protein A16 [K23768]
  KRT72 (140807): keratin 72 [K07605]
  KRT80 (144501): keratin 80 [K07605]
  KRT25 (147183): keratin 25 [K07604]
  DSG4 (147409): desmoglein 4 [K07599]
  CLDN19 (149461): claudin 19 [K06087]
  ASPRV1 (151516): aspartic peptidase retroviral like 1 [K24552; EC 3.4.23.-]
  KRT28 (162605): keratin 28 [K07604]
  SPRR4 (163778): small proline rich protein 4 [K28331]
  DSC1 (1823): desmocollin 1 [K07600]
  DSG1 (1828): desmoglein 1 [K07596]
  DSG2 (1829): desmoglein 2 [K07597]
  DSG3 (1830): desmoglein 3 [K07598]
  DSP (1832): desmoplakin [K10381]
  KRT24 (192666): keratin 24 [K07604]
  KRT78 (196374): keratin 78 [K07605]
  LCE4A (199834): late cornified envelope 4A [K28332]
  CERS3 (204219): ceramide synthase 3 [K24622; EC 2.3.1.297, 2.3.1.298]
  EPHX2 (2053): epoxide hydrolase 2 [K08726; EC 3.3.2.10, 3.1.3.76]
  EVPL (2125): envoplakin [K10383]
  FLG (2312): filaggrin [K10384]
  KAZN (23254): kazrin, periplakin interacting protein [K28344]
  CLDN14 (23562): claudin 14 [K06087]
  CASP14 (23581): caspase 14 [K04401; EC 3.4.22.-]
  CLDN15 (24146): claudin 15 [K06087]
  ALOX12B (242): arachidonate 12-lipoxygenase, 12R type [K08021; EC 1.13.11.-]
  KDSR (2531): 3-ketodihydrosphingosine reductase [K04708; EC 1.1.1.102]
  LCE5A (254910): late cornified envelope 5A [K28332]
  KRT23 (25984): keratin 23 [K07604]
  ABCA12 (26154): ATP binding cassette subfamily A member 12 [K05646]
  LCE2B (26239): late cornified envelope 2B [K28332]
  CLDN17 (26285): claudin 17 [K06087]
  GBA1 (2629): glucosylceramidase beta 1 [K01201; EC 3.2.1.45]
  PPP2R3B (28227): protein phosphatase 2 regulatory subunit B''beta [K11583]
  PNPLA1 (285848): patatin like domain 1, omega-hydroxyceramide transacylase [K16813; EC 2.3.1.296]
  KRT6C (286887): keratin 6C [K07605]
  PADI1 (29943): peptidyl arginine deiminase 1 [K01481; EC 3.5.3.15]
  HAL (3034): histidine ammonia-lyase [K01745; EC 4.3.1.3]
  KRT73 (319101): keratin 73 [K07605]
  S100A7A (338324): S100 calcium binding protein A7A [K21126]
  KRT79 (338785): keratin 79 [K07605]
  KRT27 (342574): keratin 27 [K07604]
  LCE1A (353131): late cornified envelope 1A [K28332]
  LCE1B (353132): late cornified envelope 1B [K28332]
  LCE1C (353133): late cornified envelope 1C [K28332]
  LCE1D (353134): late cornified envelope 1D [K28332]
  LCE1E (353135): late cornified envelope 1E [K28332]
  LCE1F (353137): late cornified envelope 1F [K28332]
  LCE2A (353139): late cornified envelope 2A [K28332]
  LCE2C (353140): late cornified envelope 2C [K28332]
  LCE2D (353141): late cornified envelope 2D [K28332]
  LCE3A (353142): late cornified envelope 3A [K28332]
  LCE3B (353143): late cornified envelope 3B [K28332]
  LCE3C (353144): late cornified envelope 3C [K28332]
  LCE3E (353145): late cornified envelope 3E [K28332]
  PADI6 (353238): peptidyl arginine deiminase 6 [K01481; EC 3.5.3.15]
  KRT26 (353288): keratin 26 [K07604]
  ITGA6 (3655): integrin subunit alpha 6 [K06485]
  ITGB4 (3691): integrin subunit beta 4 [K06525]
  IVL (3713): involucrin [K28330]
  JUP (3728): junction plakoglobin [K10056]
  KRT77 (374454): keratin 77 [K07605]
  SLC27A1 (376497): solute carrier family 27 member 1 [K08745; EC 6.2.1.-]
  KRT1 (3848): keratin 1 [K07605]
  KRT2 (3849): keratin 2 [K07605]
  KRT3 (3850): keratin 3 [K07605]
  KRT4 (3851): keratin 4 [K07605]
  KRT5 (3852): keratin 5 [K07605]
  KRT6A (3853): keratin 6A [K07605]
  KRT6B (3854): keratin 6B [K07605]
  KRT7 (3855): keratin 7 [K07605]
  KRT8 (3856): keratin 8 [K07605]
  KRT9 (3857): keratin 9 [K07604]
  KRT10 (3858): keratin 10 [K07604]
  KRT12 (3859): keratin 12 [K07604]
  KRT13 (3860): keratin 13 [K07604]
  KRT14 (3861): keratin 14 [K07604]
  KRT15 (3866): keratin 15 [K07604]
  KRT16 (3868): keratin 16 [K07604]
  KRT17 (3872): keratin 17 [K07604]
  KRT18 (3875): keratin 18 [K07604]
  KRT19 (3880): keratin 19 [K07604]
  KRT31 (3881): keratin 31 [K07604]
  KRT32 (3882): keratin 32 [K07604]
  KRT33A (3883): keratin 33A [K07604]
  KRT33B (3884): keratin 33B [K07604]
  KRT34 (3885): keratin 34 [K07604]
  KRT35 (3886): keratin 35 [K07604]
  HRNR (388697): hornerin [K23757]
  FLG2 (388698): filaggrin 2 [K10384]
  KRT81 (3887): keratin 81 [K07605]
  KRT82 (3888): keratin 82 [K07605]
  KRT83 (3889): keratin 83 [K07605]
  KRT84 (3890): keratin 84 [K07605]
  KRT85 (3891): keratin 85 [K07605]
  KRT86 (3892): keratin 86 [K07605]
  KRT39 (390792): keratin 39 [K07604]
  LAMA3 (3909): laminin subunit alpha 3 [K06240]
  LAMA5 (3911): laminin subunit alpha 5 [K06240]
  LAMB3 (3914): laminin subunit beta 3 [K06244]
  LAMC2 (3918): laminin subunit gamma 2 [K06246]
  LORICRIN (4014): loricrin cornified envelope precursor protein [K10385]
  CLDN20 (49861): claudin 20 [K06087]
  CLDN11 (5010): claudin 11 [K06087]
  FURIN (5045): furin, paired basic amino acid cleaving enzyme [K01349; EC 3.4.21.75]
  PCSK6 (5046): proprotein convertase subtilisin/kexin type 6 [K08672; EC 3.4.21.-]
  ABHD5 (51099): abhydrolase domain containing 5, lysophosphatidic acid acyltransferase [K13699; EC 2.3.1.51]
  CLDN18 (51208): claudin 18 [K06087]
  KRT76 (51350): keratin 76 [K07605]
  PADI3 (51702): peptidyl arginine deiminase 3 [K01481; EC 3.5.3.15]
  PKP1 (5317): plakophilin 1 [K10387]
  PKP2 (5318): plakophilin 2 [K12642]
  PLEC (5339): plectin [K10388]
  CLDN22 (53842): claudin 22 [K06087]
  KRT20 (54474): keratin 20 [K07604]
  PPL (5493): periplakin [K10386]
  PPP2R3C (55012): protein phosphatase 2 regulatory subunit B''gamma [K11583]
  PPP2CA (5515): protein phosphatase 2 catalytic subunit alpha [K04382; EC 3.1.3.16]
  PPP2CB (5516): protein phosphatase 2 catalytic subunit beta [K04382; EC 3.1.3.16]
  PPP2R1A (5518): protein phosphatase 2 scaffold subunit Aalpha [K03456]
  PPP2R1B (5519): protein phosphatase 2 scaffold subunit Abeta [K03456]
  PPP2R2A (5520): protein phosphatase 2 regulatory subunit Balpha [K04354]
  PPP2R2B (5521): protein phosphatase 2 regulatory subunit Bbeta [K04354]
  PPP2R2C (5522): protein phosphatase 2 regulatory subunit Bgamma [K04354]
  PPP2R3A (5523): protein phosphatase 2 regulatory subunit B''alpha [K11583]
  PPP2R5A (5525): protein phosphatase 2 regulatory subunit B'alpha [K11584]
  PPP2R5B (5526): protein phosphatase 2 regulatory subunit B'beta [K11584]
  PPP2R5C (5527): protein phosphatase 2 regulatory subunit B'gamma [K11584]
  PPP2R5D (5528): protein phosphatase 2 regulatory subunit B'delta [K11584]
  PPP2R5E (5529): protein phosphatase 2 regulatory subunit B'epsilon [K11584]
  SPTLC3 (55304): serine palmitoyltransferase long chain base subunit 3 [K00654; EC 2.3.1.50]
  PPP2R2D (55844): protein phosphatase 2 regulatory subunit Bdelta [K04354]
  PRSS8 (5652): serine protease 8 [K08664; EC 3.4.21.-]
  S100A14 (57402): S100 calcium binding protein A14 [K23767]
  GBA2 (57704): glucosylceramidase beta 2 [K17108; EC 3.2.1.45]
  ALOXE3 (59344): arachidonate epidermal lipoxygenase 3 [K18684; EC 4.2.1.152, 5.4.4.7]
  S100A1 (6271): S100 calcium binding protein A1 [K23758]
  S100A2 (6273): S100 calcium binding protein A2 [K23759]
  S100A3 (6274): S100 calcium binding protein A3 [K23760]
  S100A4 (6275): S100 calcium binding protein A4 [K23761]
  S100A5 (6276): S100 calcium binding protein A5 [K23762]
  S100A6 (6277): S100 calcium binding protein A6 [K23764]
  S100A7 (6278): S100 calcium binding protein A7 [K21126]
  S100A8 (6279): S100 calcium binding protein A8 [K21127]
  S100A9 (6280): S100 calcium binding protein A9 [K21128]
  S100A10 (6281): S100 calcium binding protein A10 [K17274]
  S100A11 (6282): S100 calcium binding protein A11 [K23765]
  S100A12 (6283): S100 calcium binding protein A12 [K23766]
  S100A13 (6284): S100 calcium binding protein A13 [K23765]
  BLMH (642): bleomycin hydrolase [K01372; EC 3.4.22.40]
  CLDN25 (644672): claudin 25 [K06087]
  ELOVL1 (64834): ELOVL fatty acid elongase 1 [K10247; EC 2.3.1.199]
  DST (667): dystonin [K10382]
  SPRR1A (6698): small proline rich protein 1A [K28331]
  SPRR1B (6699): small proline rich protein 1B [K28331]
  SPRR2A (6700): small proline rich protein 2A [K28331]
  SPRR2B (6701): small proline rich protein 2B [K28331]
  SPRR2D (6703): small proline rich protein 2D [K28331]
  SPRR2E (6704): small proline rich protein 2E [K28331]
  SPRR2F (6705): small proline rich protein 2F [K28331]
  SPRR2G (6706): small proline rich protein 2G [K28331]
  SPRR3 (6707): small proline rich protein 3 [K28331]
  ST14 (6768): ST14 transmembrane serine protease matriptase [K08670; EC 3.4.21.109]
  ELOVL4 (6785): ELOVL fatty acid elongase 4 [K10249; EC 2.3.1.199]
  TGM1 (7051): transglutaminase 1 [K05619; EC 2.3.2.13]
  TGM3 (7053): transglutaminase 3 [K05620; EC 2.3.2.13]
  TCHH (7062): trichohyalin [K18626]
  TJP1 (7082): tight junction protein 1 [K05701]
  CLDN5 (7122): claudin 5 [K06087]
  UGCG (7357): UDP-glucose ceramide glucosyltransferase [K00720; EC 2.4.1.80]
  EPHX3 (79852): epoxide hydrolase 3 [K22368; EC 3.3.2.10]
  CAPN1 (823): calpain 1 [K01367; EC 3.4.22.52]
  TMEM79 (84283): transmembrane protein 79 [K28333]
  LCE3D (84648): late cornified envelope 3D [K28332]
  KRT38 (8687): keratin 38 [K07604]
  KRT37 (8688): keratin 37 [K07604]
  KRT36 (8689): keratin 36 [K07604]
  CLDN12 (9069): claudin 12 [K06087]
  CLDN10 (9071): claudin 10 [K06087]
  CLDN8 (9073): claudin 8 [K06087]
  CLDN6 (9074): claudin 6 [K06087]
  CLDN2 (9075): claudin 2 [K06087]
  CLDN1 (9076): claudin 1 [K06087]
  CLDN9 (9080): claudin 9 [K06087]
  KRT75 (9119): keratin 75 [K07605]
  TGM5 (9333): transglutaminase 5 [K05622; EC 2.3.2.13]
  SPTLC2 (9517): serine palmitoyltransferase long chain base subunit 2 [K00654; EC 2.3.1.50]

Compounds on the reference map, across all species
L-Glutamine; Calcium cation; L-Histidine; Palmitoyl-CoA; Fatty acid; Cholesterol; Urocanate; Sphinganine; 5-Oxoproline; 3-Dehydrosphinganine; Ultra-long-chain fatty acid; Ultra-long-chain omega-hydroxy fatty acid; Ultra-long-chain omega-hydroxy fatty acyl-CoA; Ultra-long-chain omega-hydroxyceramide; linoleate-esterified acylceramide; Acylglucosylceramide

Network elements
  Localization of envoplakin and periplakin to the plasma membrane (PM) (N01922): (EVPL+PPL) -- KAZN == Desmosome -> (EVPL+PPL)PM
  Closslinking of envoplakin, periplakin and involucrin (N01923): IVL -- TGM1,TGM5 -> (IVL+EVPL+PPL)
  Loricrin oligomerization with small proline-rich proteins and further stabilization (N01924): LOR+SPRR,TCHH -- TGM3 -> (LOR+SPRR,TCHH) -- TGM1 -> (IVL+LOR+SPRR,TCHH)
  Ultra-long-chain omega-hydroxy fatty acyl-CoA synthesis (N01925): Palmitoyl-CoA -- ELOVL1,ELOVL4 -> ULCFA -- CYP4F22 -> omega-OH-ULCFA -- FATP4 -> omega-OH-ULCFA-CoA
  Sphinganine synthesis (N01926): Palmitoyl-CoA -- SPT -> 3-Dehydrosphinganine -- KDSR -> Sphinganine
  Acylglucosylceramide synthesis (N01927): omega-OH-ULCFA-CoA+Sphinganine -- CERS3 -> omega-OH-Cer -- ABHD5+PNPLA1 -> Acyl-Cer -- UGCG -> Acyl-GlcCer
  Transport of lipids into lamellar body (LB) (N01928): Acyl-GlcCer(Golgi) -- ABCA12 -> Acyl-GlcCer(LB)
  Peroxidation and deglycosylation of acylglucosylceramide (N01929): Acyl-GlcCer -- ALOX12B+ALOXE3+SDR9C7,EPHX2,EPHX3+GBA1,GBA2 -> omega-OH-Cer -- TGM1 -> IVL
  Processing of profilaggrin to filaggrin and binding to keratin filaments (N01930): Profilaggrin -- PP2A+FURIN,PCSK6+ASPRV1+PRSS8,ST14 -> FLG == (KRT1,KRT2+KRT10)
  Processing of filaggrin to amino acids (N01931): FLG -- PADI1,PADI3+CASP14,CAPN1+BLMH -> AA
  Histidine conversion to urocanic acid (N01932): His -- HAL -> UCA

Related pathways
  Sphingolipid metabolism

References
  Candi E et al. The cornified envelope: a model of cell death in the skin. Nat Rev Mol Cell Biol 6:328-40 (2005) doi:10.1038/nrm1619
  Egawa G and Kabashima K. Barrier dysfunction in the skin allergy. Allergol Int 67:3-11 (2018) doi:10.1016/j.alit.2017.10.002
  Ishitsuka Y and Roop DR. Loricrin: Past, Present, and Future. Int J Mol Sci 21:ijms21072271 (2020) doi:10.3390/ijms21072271
  Gallegos-Alcala P et al. The Keratinocyte as a Crucial Cell in the Predisposition, Onset, Progression, Therapy and Study of the Atopic Dermatitis. Int J Mol Sci 22:ijms221910661 (2021) doi:10.3390/ijms221910661
  Goleva E et al. Epithelial barrier repair and prevention of allergy. J Clin Invest 129:1463-1474 (2019) doi:10.1172/JCI124608
  Breiden B and Sandhoff K. The role of sphingolipid metabolism in cutaneous permeability barrier formation. Biochim Biophys Acta 1841:441-52 (2014) doi:10.1016/j.bbalip.2013.08.010
  Yamamoto H et al. Skin permeability barrier formation by the ichthyosis-causative gene FATP4 through formation of the barrier lipid omega-O-acylceramide. Proc Natl Acad Sci U S A 117:2914-2922 (2020) doi:10.1073/pnas.1917525117
  Ge F et al. Role of Omega-Hydroxy Ceramides in Epidermis: Biosynthesis, Barrier Integrity and Analyzing Method. Int J Mol Sci 24:ijms24055035 (2023) doi:10.3390/ijms24055035
